fn1a (ZFIN:ZDB-GENE-000426-1)
GO-CAM causal activity model. Organism: Danio rerio.

Annotated activities:
- fn1a has integrin binding [direct assay: PMID 19747169]
- fn1a acts causally upstream of or within cell-cell adhesion [mutant phenotype: PMID 15030760]
- fn1a acts causally upstream of or within somitogenesis [mutant phenotype: PMID 15809039]
- fn1a acts causally upstream of or within lens morphogenesis in camera-type eye [mutant phenotype: PMID 23097490]
- fn1a acts causally upstream of or within heart morphogenesis [mutant phenotype: PMID 9007249]
- fn1a acts causally upstream of or within embryonic viscerocranium morphogenesis [genetic interaction: PMID 23951404]
- fn1a acts causally upstream of or within lens fiber cell morphogenesis [mutant phenotype: PMID 23097490]
- fn1a acts causally upstream of or within cell migration involved in sprouting angiogenesis [mutant phenotype: PMID 22937010]
- fn1a acts causally upstream of or within embryonic heart tube development [genetic interaction: PMID 15809040]
- fn1a acts causally upstream of or within somite specification [genetic interaction: PMID 17008449]
- fn1a acts causally upstream of or within ventricular system development [mutant phenotype: PMID 9007241]
- fn1a acts causally upstream of or within adrenal gland development [mutant phenotype: PMID 22937010]
- fn1a acts causally upstream of or within cardioblast migration to the midline involved in heart rudiment formation [genetic interaction: PMID 23951404]
- fn1a acts causally upstream of or within endocardial cell differentiation [mutant phenotype: PMID 22119054]
- fn1a acts causally upstream of or within establishment of epithelial cell apical/basal polarity [mutant phenotype: PMID 15030760]
- fn1a acts causally upstream of or within heart development [mutant phenotype: PMID 9007241]
- fn1a acts causally upstream of or within heart field specification [genetic interaction: PMID 23715551]
- fn1a acts causally upstream of or within heart jogging [mutant phenotype: PMID 23951404]
Other statements:
- fn1a (located in interstitial matrix) [mutant phenotype: PMID 22937010]